Category: Hereditary nonpolyposis colorectal cancer
Organism: Homo sapiens
Source: UniProt keyword, keyword

Members (8):
EPCAM, MLH1, MLH3, MSH2, MSH6, PMS1, PMS2, TGFBR2